ATAC histone acetyltransferase complex
Organism: Drosophila melanogaster
Complex Portal accession: CPX-2742

Histone acetyltransferase complex with two separate acetyltransferase enzymes with distinct preferences for histone substrates. It positively regulates gene transcription and, although it does not have any intrinsic remodeling activity, facilitates nucleosome sliding of ISWI and SWI-SNF families of chromatin-remodeling complexes.

Gene Ontology: histone acetyltransferase activity (GO:0004402); ATAC complex (GO:0140672); regulation of transcription, DNA-templated (GO:0006355); nucleus (GO:0005634)

Components:
- Atac3 (UniProt M9NFF9)
- Ada3 (UniProt M9PHZ1)
- Ada2a (Transcriptional adapter 2A, UniProt Q7KSD8)
- wds (Protein will die slowly, UniProt Q9V3J8)
- Chrac-14 (DNA polymerase epsilon subunit 3, UniProt Q9V444)
- Hcf (Host cell factor, UniProt Q9V4C8)
- Mocs2B (Molybdopterin synthase catalytic subunit, UniProt Q9VBX2)
- Atac2 (UniProt Q9VJ73)
- NC2beta (Protein Dr1, UniProt Q9VJQ5)
- D12 (UniProt Q9VLL1)
- Atac1 (UniProt Q9VM59)
- Gcn5 (UniProt Q9VTZ1)
- Sgf29 (SAGA-associated factor 29kDa, UniProt Q9W2I4)

EC: 2.3.1.48
Evidence: biological system reconstruction evidence based on inference from background scientific knowledge used in manual assertion (ECO:0005547)
References: PMID 18327268, PMID 22345504